2,2',4,4'-tetrahydroxybenzophenone
Oryzias latipes, Comparative Toxicogenomics Database, MeSH C035476

2,2',4,4'-tetrahydroxybenzophenone results in increased expression of mRNA:
- AR (PMID 34725835)

2,2',4,4'-tetrahydroxybenzophenone results in increased expression of protein:
- VTG1 (PMID 34725835)

Interactions in context:
- 2,2',4,4'-tetrahydroxybenzophenone inhibits the reaction [11-ketotestosterone results in increased expression of AR mRNA] (PMID 34725835)
